One subsystem of iAPECO1_1312, a genome-scale metabolic model of Escherichia coli APEC O1: 2 reactions and 2 genes.

1. Iron transporter
   Iron [extracellular space] <=> Iron [periplasm]
   Genes: APECO1_RS10840 or APECO1_RS10835

2. Iron transporter
   Iron [periplasm] <=> Iron [cytosol]
   Genes: APECO1_RS10840 or APECO1_RS10835

Subsystem: iron metabolism